Pathway figure: Antiangiogenic therapy reverses the immunosuppressive breast cancer microenvironment
Paper: Antiangiogenic therapy reverses the immunosuppressive breast cancer microenvironment. Wuzhen Chen, et al. Biomark Res. 2021;9:59. PMC8296533, F1
Candidate Homo sapiens genes, from OCR of the figure and alias matching: CSF1, CXCL12, PDGFB, FGF2, CCL28, PDPN, PDGFC, MMP13
Candidate Mus musculus genes, from OCR of the figure and alias matching: Ang2, Csf1, Cxcl12, Pdgfb, Fasl, Fgf2, Ccl28, Pdpn, Mmp13

Caption: Abnormal tumor vasculature triggers immunosuppression in the tumor microenvironment (created with BioRender.com). Malformed and dysfunctional vascular systems in breast cancer cause perfusion restriction, leading to hypoxia and acidosis in the TME. Tumor vasculature abnormalities promote immunosuppression through multiple mechanisms. VEGF induces tumor angiogenesis, and tumor vascular endothelial cells with PD-L1 and Fas-L expression recruit immunosuppressive cells. CSF1, TGF-β, and CXCL12 polarize TAMs from a protumorigenic M1-like phenotype into an antitumorigenic M2-like phenotype. VEGF, CXCL8, and CXCL12 inhibit DC maturation, resulting in impaired antigen presentation and leading to disrupted T cell activation. TGF-β and IL-10 induce CD8+ T cell exhaustion, and TGF-β inhibits NK cell function. Tregs and MDSCs accumulate, activate, and expand in the TME. The CAFs in the TME promote tumor angiogenesis by producing VEGF, PDGF-c, PDPN, and MMP13. The PD-L1 pathway is normally activated as a mechanism to evade the antitumor immune response. Overall, aberrant tumor angiogenesis results in an immunosuppressive TME. ANG2, Angiopoietin 2; CAFs, Cancer-associated fibroblast; CCL28, CC chemokine ligand 28; CXCL8, CXC chemokine ligand 8; CXCL12, CXC chemokine ligand 12; CSF1, Colony-stimulating factor 1; DC, Dendritic cell; Fas-L, FAS antigen ligand; FGF, Fibroblast growth factor; MMP, Matrix metallopeptidase; NK, Natural killer; PD-1, Programmed cell death protein 1; PD-L1, Programmed cell death 1 ligand 1; PDGF, Platelet-derived growth factor; PDPN, Podoplanin; ROS, Reactive oxygen species; TAM, Tumor-associated macrophage; TGF-β, Transforming growth factor beta; TME, Tumor microenvironment; Tregs, Regulatory T cells; VEGF, Vascular endothelial growth factor
